Relations of Homo sapiens glycerone phosphate(2-) in Recon X, through Pathway Commons
Pathway Commons derived these pairs by rule from the database's reactions. Any PMIDs belong to those reactions, and may not test the pair.

glycerone phosphate(2-) is produced from D-Tagatose 1-phosphate [PMID 2996495, 6284103, 6298387]; D-Xylulose 1-phosphate [PMID 2996495, 6284103, 6298387]; FAD; dihydroxyacetone [PMID 1730777, 3042787]; glyceraldehyde 3-phosphate(2-) [PMID 999837, 2579079, 18456264, 18840520]; keto-D-fructose 1,6-bisphosphate [PMID 6765112, 12626877]; keto-D-fructose 1-phosphate; sedoheptulose 1,7-bisphosphate(4-) [PMID 2198022, 4052378, 4084320, 6952783, 10214945]; sn-glycerol 3-phosphate(2-) [PMID 7772607, 7821823, 8163052, 8687421, 11385633, 17045662].
glycerone phosphate(2-) is used to produce D-Tagatose 1-phosphate [PMID 2996495, 6284103, 6298387]; D-Xylulose 1-phosphate [PMID 2996495, 6284103, 6298387]; acylglycerone phosphate [PMID 9459311]; coenzyme A(4-) [PMID 8186247, 9459311, 9536089, 10215861, 10553003, 11237722]; dihydroxyacetone [PMID 1730777, 3042787]; glyceraldehyde 3-phosphate(2-) [PMID 999837, 2579079, 18456264, 18840520]; keto-D-fructose 1,6-bisphosphate [PMID 6765112, 12626877]; keto-D-fructose 1-phosphate; methylglyoxal [PMID 1537826, 8853285, 16037240]; sedoheptulose 1,7-bisphosphate(4-) [PMID 2198022, 4052378, 4084320, 6952783, 10214945]; sn-glycerol 3-phosphate(2-) [PMID 7772607, 11385633, 16460752, 17045662, 19666841].
glycerone phosphate(2-) reacts with D-erythrose 4-phosphate(2-) [PMID 2198022, 4052378, 4084320, 6952783, 10214945]; D-glyceraldehyde [PMID 2996495, 6284103, 6298387]; glyceraldehyde 3-phosphate(2-) [PMID 6765112, 12626877]; glycolaldehyde [PMID 2996495, 6284103, 6298387].